Caption: Conceptual diagram of the meta‐ethnography. The couples’ relationship dynamic provides the contextual background against which their decision is being made and how key decisions are negotiated; this must be weighed up against their attitudes to potential treatment side‐effects whilst, at the same time, considering the impact of these changes on their everyday lives. This is likely to be affected by access to information, quality and robustness of information and the impact of information provision. Different types of media may be privileged by couples and differentially accessed and weighted even between men and their partners at different stages of the disease pathway. The way in which couples seek, identify and potentially share information is also intimately linked to the communication styles that already exist within the relationship dynamic.
Paper: ‘They’re doing surgery on two people’: a meta‐ethnography of the influences on couples’ treatment decision making for prostate cancer. Kate Schumm, et al. Health Expect. 2010 Dec;13(4):335-349. PMC5060544, F2
Pathway figure: Conceptual diagram of the meta‐ethnography
